Reaction: NADH (MNXM10) + cinnamate (MNXM1371728) + 2 H(+) (MNXM1) = (E)-cinnamaldehyde (MNXM1364446) + NAD(+) (MNXM8) + H2O (WATER)
Mass and charge balanced.

The same reaction in each source database:
- SABIO-RK: NAD+ + H2O + Cinnamaldehyde = NADH + H+ + Cinnamic acid

Names: aldehyde dehydrogenase (NAD(+))
EC numbers: 1.2.1.3 (aldehyde dehydrogenase (NAD(+)))
Source identifiers: SABIO-RK 6916
MetaNetX MNXR197314
